EC 3.6.1.8, ATP diphosphatase (SABIO-RK enzyme)
Other names: ATP diphosphohydrolase (diphosphate-forming); ATPase; ATP pyrophosphatase; adenosine triphosphate pyrophosphatase; ATP diphosphohydrolase [ambiguous]
Class: Hydrolases > Acting on acid anhydrides > In phosphorous-containing anhydrides

Reactions measured:
- ATP + H2O <-> Diphosphate + AMP
- H2O + ITP <-> Diphosphate + IMP
- H2O + GTP <-> Diphosphate + GMP
- H2O + UDPglucose <-> UMP + D-Glucose 1-phosphate
- H2O + CTP <-> Diphosphate + CMP
- H2O + dGTP <-> dGMP + Diphosphate
- H2O + dATP <-> dAMP + Diphosphate
- H2O + dTTP <-> dTMP + Diphosphate
- H2O + dUTP <-> Diphosphate + dUMP
- H2O + UTP <-> Diphosphate + UMP
- H2O + 8-oxo-dGTP <-> Diphosphate + 8-oxo-dGMP
- H2O + dCTP <-> dCMP + Diphosphate